The gut microbiota and lipidomic profiles by black chokeberry (Aronia melanocarpa L.) polyphenols via the glycerophospholipid metabolism signaling pathway
Modulation of the gut microbiota and lipidomic profiles by black chokeberry (Aronia melanocarpa L.) polyphenols via the glycerophospholipid metabolism signaling pathway. Yue Zhu, et al. Front Nutr. 2022;9:913729. PMC9387202, F10

The Glycerophospholipid metabolism and sphingolipid metabolism in liver. The mRNA expression of genes in red was up-regulated and the mRNA expression of genes in blue was down-regulated in eWAT, respectively; the lipid level in red was up-regulated and the lipid level in blue was down-regulated in eWAT, respectively.

Automatic matches of the figure's words to Homo sapiens gene names (unchecked): PLD1, PLD2, PC, LPCAT2, LCAT
